Mitogen-activated protein kinase kinase kinase 1 (gene MAP3K1, UniProt Q13233, HMDBP01134, locus 5q11.2); also called MAPK/ERK kinase kinase 1, MEK kinase 1, MEKK 1

Organism: Homo sapiens
EC: 2.7.11.25, 2.3.2.27
General function: Involved in magnesium ion binding
Specific function: Component of a protein kinase signal transduction cascade. Activates the ERK and JNK kinase pathways by phosphorylation of MAP2K1 and MAP2K4. Activates CHUK and IKBKB, the central protein kinases of the NF-kappa-B pathway
Domains: Pkinase (PF00069)

Associated metabolites
Magnesium; Adenosine triphosphate; ADP

Pathways
Intracellular Signalling Through Adenosine Receptor A2a and Adenosine (SMP00320); Intracellular Signalling Through Adenosine Receptor A2b and Adenosine (SMP00321)

Gene Ontology
Function: protein binding; ion binding; protein kinase activity; protein serine/threonine kinase activity; receptor signaling protein serine/threonine kinase activity; map kinase kinase kinase activity; magnesium ion binding; cation binding; metal ion binding; binding; catalytic activity; transition metal ion binding; zinc ion binding; transferase activity; transferase activity, transferring phosphorus-containing groups; kinase activity; nucleoside binding; purine nucleoside binding; adenyl ribonucleotide binding; atp binding; adenyl nucleotide binding
Process: signal transmission via phosphorylation event; metabolic process; mapkkk cascade; intracellular protein kinase cascade; phosphorus metabolic process; cellular metabolic process; protein amino acid phosphorylation; signal transmission; signaling process; phosphorylation; phosphate metabolic process

References
PMID 18669648, PMID 18691976, PMID 19369195, PMID 18187866, PMID 19413330, PMID 18220336, PMID 15372022, PMID 17344846, PMID 9808624, PMID 8597633, PMID 12223491, PMID 15262978, PMID 17906693